# CCDC43
Organism: Homo sapiens
Identifier: Q96MW1
Protein name: Coiled-coil domain-containing protein 43

Regulation collected from pathway and interaction resources:
1. YY1 (Transcriptional repressor protein YY1) induces transcription of CCDC43 [DoRothEA-A, ENCODE-proximal, HOCOMOCO, JASPAR, ORegAnno, DoRothEA confidence A; PMID 22951020]

Intercellular roles and location: intracellular